Aconitate hydratase 2 (acnB, b0118, UniProt P36683); also called Aconitase, Citrate hydro-lyase

Organism: Escherichia coli K-12 MG1655
EC: 4.2.1.3, 4.2.1.99
General function: Involved in metabolic process
Specific function: Citrate = isocitrate

Reactions
Citric acid <=> Isocitric acid (R01324; PMID 22102590)
cis-Aconitic acid + Water <=> Isocitric acid (R01900; PMID 21988831)
Citric acid <=> cis-Aconitic acid + Water (R01325; PMID 21988831)

Metabolites
Cis-2-Methylaconitate; cis-Aconitic acid; Citric acid; D-threo-Isocitric acid; Isocitric acid; Methylisocitric acid; Water

Gene Ontology
Function: 4 iron, 4 sulfur cluster binding; aconitate hydratase activity; binding; carbon-oxygen lyase activity; catalytic activity; hydro-lyase activity; iron-sulfur cluster binding; lyase activity; metal cluster binding; protein binding
Process: acetyl-CoA catabolic process; acetyl-CoA metabolic process; cellular metabolic process; coenzyme metabolic process; cofactor metabolic process; metabolic process; tricarboxylic acid cycle

References
PMID 9278503, PMID 8932712, PMID 8202364, PMID 8000525, PMID 16738553, PMID 10585860, PMID 9298646, PMID 11992126